Ortholog: DSF synthase
KEGG ortholog K13816
Symbol: rpfF

Pathways
Two-component system (map02020)
Quorum sensing (map02024)

Cross-references
COG: COG1024

References
Chatterjee S et al. Living in two worlds: the plant and insect lifestyles of Xylella fastidiosa. Annu Rev Phytopathol 46:243-71 (2008) doi:10.1146/annurev.phyto.45.062806.094342
Dow M. Diversification of the function of cell-to-cell signaling in regulation of virulence within plant pathogenic xanthomonads. Sci Signal 1:pe23 (2008) doi:10.1126/stke.121pe23
Barber CE et al. A novel regulatory system required for pathogenicity of Xanthomonas campestris is mediated by a small diffusible signal molecule. Mol Microbiol 24:555-66 (1997) PMID:9179849
